Exosome-mediated transfer of MIF confers temozolomide resistance by regulating TIMP3/PI3K/AKT axis in gliomas
Exosome-mediated transfer of MIF confers temozolomide resistance by regulating TIMP3/PI3K/AKT axis in gliomas. Q.T. Wei, et al. Mol Ther Oncolytics. 2021 Sep 24;22:114-128. PMC8413833, F8

Schematic diagram of the potential roles of exosomal MIF in glioma TMZ resistanceThe TR cells-secreted exosomes containing MIF can be taken up by the TS cells. Exosomal MIF suppresses apoptosis by downregulating TIMP3 and activating PI3K/Akt signaling pathway, resulting in enhanced cell proliferation, suppressed cell apoptosis, and promoted TMZ resistance of the recipient TS cells.

Automatic matches of the figure's words to Homo sapiens gene names (unchecked): MIF, TIMP3, CDK2, BAX
